mir-61 (WB:WBGene00003289)
Organism: Caenorhabditis elegans
Type: Gene Ontology causal activity model

Annotated activities:
- mir-61 acts in miRNA-mediated post-transcriptional gene silencing [PMID 16239437]
- mir-61 acts in regulation of vulval development [PMID 16239437]